# hsa-miR-570-5p

Organism: Homo sapiens
Source: miRTarBase
Content: experimentally tested microRNA to target interactions; genes are those of the organism named

Repressed targets with strong evidence (1):
- KLF9 (KLF transcription factor 9): Luciferase reporter assay, qRT-PCR, Western blot; PMID 26045791

Weak evidence from HITS-CLIP, PMID 19536157 (2):
MRO, PCDH17

Weak evidence from HITS-CLIP, PMID 23313552 (2):
- PARP2 (poly(ADP-ribose) polymerase 2)
- CGAS (cyclic GMP-AMP synthase)

Weak evidence from HITS-CLIP, PMID 23824327 (1):
EEF1B2

Weak evidence from HITS-CLIP, PMID 27418678 (1):
KPNA4

Weak evidence from PAR-CLIP, PMID 20371350 (6):
- FTH1 (ferritin heavy chain 1)
- SPIN4 (spindlin family member 4)
- ACVR2A (activin A receptor type 2A)
- SECISBP2L (SECIS binding protein 2 like)
- ADO (2-aminoethanethiol dioxygenase)
- PAWR (pro-apoptotic WT1 regulator)

Weak evidence from PAR-CLIP, PMID 21572407 (24):
ZNF138, CBFB, HOXA3, PCMTD1, FHIP2A, CSNK2A1, ARID5B, PCMT1, SLC5A3, CALM1, ELOVL5, LAMTOR3, NUCKS1, CRNKL1, IREB2, ENPP5, ARHGAP11A, ABHD2, LCOR, RIMOC1, ZNF260, PRUNE2, PMAIP1, CDCA4

Weak evidence from PAR-CLIP, PMID 22012620 (5):
ANXA11, CLCN3, MCMBP, SNTB2, ZNF253

Weak evidence from PAR-CLIP, PMID 22100165 (6):
PURB, PCDH9, HS3ST1, MRPL3, SLC38A1, PEX2

Weak evidence from PAR-CLIP, PMID 22291592 (1):
ABCB7

Weak evidence from PAR-CLIP, PMID 23446348 (5):
TOMM5, MAP3K21, PPM1A, PSMG2, NDUFA12

Weak evidence from PAR-CLIP, PMID 23592263 (12):
AKIRIN1 BICD2 CAVIN1 CDKN1B FBXW7 FYTTD1 GID4 KREMEN1 LATS2 NUP155 PLA2G2F VMA21

Weak evidence from PAR-CLIP, PMID 24398324 (3):
- SVOP (SV2 related protein)
- PSMD7 (proteasome 26S subunit, non-ATPase 7)
- PLEKHA1 (pleckstrin homology domain containing A1)

Weak evidence from PAR-CLIP, PMID 26701625 (1):
- SLC7A5 (solute carrier family 7 member 5)

Weak evidence from PAR-CLIP, PMID 27292025 (2):
IPO7, SPRYD4
